Pathway figure: Taurine Upregulated Gene 1 signaling circuit in osteosarcoma
Paper: Targeting the FOXM1‐regulated long noncoding RNA TUG1 in osteosarcoma. Yang Li, et al. Cancer Sci. 2018 Oct;109(10):3093-3104. PMC6172046, F7
Automatic matches of the figure's words to Homo sapiens gene names (unchecked): PIK3CA, FOXM1, TUG1, PI3
Automatic matches of the figure's words to Mus musculus gene names (unchecked): Pik3ca, Foxm1, Tug1

Caption: A schematic diagram of a TUG1 (Taurine Upregulated Gene 1)‐based signaling circuit in osteosarcoma. TUG1 accelerated osteosarcoma proliferation, migration, and invasion by competitively sponging miR‐219a‐5p, leading to the up‐regulation of Phosphatidylinositol‐4, 5‐Bisphosphate 3‐Kinase Catalytic Subunit Alpha (PIK3CA) and the activation of the protein kinase B (AKT) signaling pathway. In addition, the activation of the AKT pathway promoted TUG1 expression by up‐regulating the expression of Forkhead Box M1 (FOXM1), forming a positive feedback loop in osteosarcoma
